SNHG21 (Homo sapiens): relations recorded in Comparative Toxicogenomics Database

SNHG21 is affected by valproic acid [PMID 29154799].